Ankrah2021 - Genome scale metabolic model of Drosophila gut microbe Acetobacter fabarum (BioModels MODEL2002040002): Fructose and mannose metabolism
Organism: Acetobacter fabarum
6 reactions and 6 genes.

- Nicotinamide adenine dinucleotide + D-Sorbitol 6-phosphate <-> D-Fructose 6-phosphate + H+ + Nicotinamide adenine dinucleotide - reduced in the cytoplasm. Sorbitol-6-phosphate dehydrogenase (EC 1.1.1.140), encoded by HK20_09440 or HK20_10945.
- D-Glucose <-> D-Fructose in the cytoplasm. Xylose isomerase (EC 5.3.1.5), encoded by HK20_02880.
- ATP + D-Fructose -> ADP + D-Fructose 6-phosphate + H+ in the cytoplasm. Hexokinase (D-fructose:ATP) (EC 2.7.1.4), encoded by HK20_05595.
- D-Mannitol + Nicotinamide adenine dinucleotide <-> D-Fructose + H+ + Nicotinamide adenine dinucleotide - reduced in the cytoplasm. MANAD_D (EC 1.1.1.17), encoded by HK20_06335.
- GDP + H+ + D-Mannose 1-phosphate -> GDP-D-mannose + Phosphate in the cytoplasm. Mannose-1-phosphate guanylyltransferase (GDP) (EC 2.7.7.22), encoded by HK20_00020.
- Nicotinamide adenine dinucleotide phosphate + D-Sorbitol -> H+ + Nicotinamide adenine dinucleotide phosphate - reduced + L-Sorbose in the cytoplasm. D-glucitol:NADP+ oxidoreductase (EC 1.1.1.289), encoded by HK20_06335.